Tsga10: innate immunity interactions
Curated in InnateDB. Organism: Mus musculus.

Vim interacts with Tsga10 (physical association). anti tag coimmunoprecipitation, macrophage, ascites, PMID 20797700